MNXR206800: reaction in the MetaNetX namespace

Reaction: rosuvastatin (MNXM1368486) = rosuvastatin-5S-lactone (MNXM1583047) + 2 H2O (WATER)
Not balanced or not checked.
Compounds:
- rosuvastatin (MNXM1368486; chebi:38545), C22H28FN3O6S, charge 0, SMILES CC(C)C1=NC(N(C)S(C)(=O)=O)=NC(C2=CC=C(F)C=C2)=C1/C=C/[C@@H](O)C[C@@H](O)CC(=O)O
- rosuvastatin-5S-lactone (MNXM1583047; vmhM:rsvlac), C44H52CaF2N6O10S2, charge 2, SMILES CC(C)C1=C(C=CC2CC(O)CC(=O)O2)C(C2=CC=C(F)C=C2)=NC(N(C)S(C)(=O)=O)=N1.CC(C)C1=C(C=CC2CC(O)CC(=O)O2)C(C2=CC=C(F)C=C2)=NC(N(C)S(C)(=O)=O)=N1.[Ca+2]
- H2O (WATER; mnx:WATER), H2O, charge 0, SMILES [H]O[H]

The same reaction in each source database:
- VMH RSVSPONhc: 2 Water + rosuvastatin-5S-lactone => 2 h + rosuvastatin
